cardiolipin tetraoctadecanoyl (cpd15430) in ModelSEED biochemistry

formula C81H156O17P2, charge -2, mass 1462.0

Synonyms: cardiolipin (tetraoctadecanoyl, n-C18:0)

BiGG clpn180

Formed in:
- 2 Phosphatidylglycerol dioctadecanoyl <=> Glycerol + cardiolipin tetraoctadecanoyl (rxn08231)
Consumed in:
- H2O + cardiolipin tetraoctadecanoyl <=> 1,2-dioctadecanoyl-sn-glycerol 3-phosphate + Phosphatidylglycerol dioctadecanoyl (rxn08224)